CRF1 (SGD:S000002631)
GO-CAM causal activity model. Organism: Saccharomyces cerevisiae S288C.

Annotated activities:
- CRF1 acts in negative regulation of ribosomal protein gene transcription by RNA polymerase II [PMID 15620355]
- CRF1 has transcription coactivator activity; part of positive regulation of transcription by RNA polymerase II [PMID 38639144]
- CRF1 has transcription corepressor activity [PMID 15620355]
Other statements:
- CRF1 (located in chromatin) [PMID 15620355]
- CRF1 (located in cytoplasm) [PMID 15620355]
- CRF1 (located in nucleus) [PMID 15620355]